Grb2:SOS provides linkage to MAPK signaling for Intergrins
Signed pathway graph from Reactome. Organism: Homo sapiens.

- Grb2 bound to pFADK1 in Focal adhesion is a complex of UniProt:P62993-1 GRB2, ECM ligands: alphaIIbbeta3:phospho c-Src:phosphorylated FADK1:Talin complex
- SOS bound to Grb2:pFADK1 is a complex of SOS1, Grb2 bound to pFADK1 in Focal adhesion

Genes (2): GRB2, SOS1